Relations of Homo sapiens PAFAH2 in Recon X, through Pathway Commons
The pairs below are inferred automatically from reactions and complexes. Any citations are for those, not for the pair itself.

PAFAH2 catalyses a step that precedes the step catalysed by AACS [PMID 7669037, 8028668, 8955149, 10843999, 12623130]; ACSS2 [PMID 7669037, 8028668, 8955149, 9494101, 10843999, 12623130 and 2 more]; ACY1 [PMID 7669037, 8028668, 8955149, 9518469]; ACY3 [PMID 7669037, 8028668, 8252036, 8955149, 10837925]; SLC7A9 [PMID 7669037, 8028668, 8955149, 12739169].
PAFAH2 controls consumption of 2-acetyl-1-alkyl-sn-glycero-3-phosphocholine [PMID 7669037, 8028668, 8955149].
PAFAH2 controls production of 1-alkyl-sn-glycero-3-phosphocholine [PMID 7669037, 8028668, 8955149]; acetate [PMID 7669037, 8028668, 8955149].